Ortholog: F-box and WD-40 domain protein 5
KEGG ortholog K10263
Symbol: FBXW5

[Functional classification]
- KEGG Orthology (KO) > Brite Hierarchies > Protein families: genetic information processing > Ubiquitin system
- KEGG Orthology (KO) > Brite Hierarchies > Protein families: genetic information processing > Chromosome and associated proteins
- Ubiquitin system > Ubiquitin ligases (E3) > Multi subunit Ring-finger type E3 > SCF complex > Target recognizing subunit (F-box)
- Chromosome and associated proteins > Eukaryotic type > Centrosome formation proteins > Centrosome duplication proteins > Other centrosome duplication proteins

[Genes in model organisms]
- Homo sapiens (human): FBXW5
- Mus musculus (house mouse): Fbxw5
- Drosophila melanogaster (fruit fly): Fbw5
- Caenorhabditis elegans (nematode): K06A9.2
- Rattus norvegicus (rat): Fbxw5
- Danio rerio (zebrafish): fbxw5

[References]
- Hu J et al. WD40 protein FBW5 promotes ubiquitination of tumor suppressor TSC2 by DDB1-CUL4-ROC1 ligase. Genes Dev 22:866-71 (2008) doi:10.1101/gad.1624008
- Puklowski A et al. The SCF-FBXW5 E3-ubiquitin ligase is regulated by PLK4 and targets HsSAS-6 to control centrosome duplication. Nat Cell Biol 13:1004-9 (2011) doi:10.1038/ncb2282
